# glucan 1,3-beta-glucosidase
EC 3.2.1.58
Class: Hydrolases > Glycosylases > Glycosidases, i.e. enzymes that hydrolyse O- and S-glycosyl compounds
Systematic name: 3-beta-D-glucan glucohydrolase
Also called: exo-1,3-beta-glucosidase; beta-1,3-glucan exo-hydrolase; exo (1->3)-glucanohydrolase; 1,3-beta-glucan glucohydrolase

[Reaction]
* Successive hydrolysis of beta-D-glucose units from the non-reducing ends of (1->3)-beta-D-glucans, releasing alpha-glucose

[Reactions in KEGG]
* 1,3-beta-D-Glucan + H2O <=> D-Glucose + 1,3-beta-D-Glucan (R00308)
* 1,3-beta-D-Glucan + H2O <=> 1,3-beta-D-Glucan + alpha-D-Glucose (R03115)
* 1,3-beta-D-Glucan(n+1) + H2O <=> 1,3-beta-D-Glucan(n) + alpha-D-Glucose (R06078)

[Pathways]
* Starch and sucrose metabolism (map00500)
* Metabolic pathways (map01100)

[Comment]
* Acts on oligosaccharides, but very slowly on laminaribiose.

[Orthologs]
* glucan 1,3-beta-glucosidase (K01210): budding yeast EXG2, BGL2, EXG1, SPR1

[History]
* EC 3.2.1.58 created 1972

[References]
* Barras DR and Stone BA. Beta-1,3-glucan hydrolases from Euglena gracilis. I. The nature of the hydrolases. Biochim Biophys Acta 191:329-41 (1969) PMID:5354264
* Barras DR and Stone BA. Beta-1,3-glucan hydrolases from Euglena gracilis. II. Purification and properties of the beta-1,3-glucan exo-hydrolase. Biochim Biophys Acta 191:342-53 (1969) PMID:5354265
